EC 1.1.1.266: dTDP-4-dehydro-6-deoxyglucose reductase

Other names: dTDP-4-keto-6-deoxyglucose reductase
Class: Oxidoreductases (EC 1.-.-.-) > Acting on the CH-OH group of donors (EC 1.1.-.-) > With NAD(+) or NADP(+) as acceptor (EC 1.1.1.-)
Reaction catalysed:
- dTDP-alpha-D-fucose + NAD(+) = dTDP-4-dehydro-6-deoxy-alpha-D-glucose + NADH + H(+)
- dTDP-alpha-D-fucose + NADP(+) = dTDP-4-dehydro-6-deoxy-alpha-D-glucose + NADPH + H(+)
Rhea reactions: dTDP-alpha-D-fucose + NAD(+) = dTDP-4-dehydro-6-deoxy-alpha-D-glucose + NADH + H(+) (RHEA:36579); dTDP-alpha-D-fucose + NADP(+) = dTDP-4-dehydro-6-deoxy-alpha-D-glucose + NADPH + H(+) (RHEA:36583)
Comments:
- The enzymes from the Gram-negative bacteria Actinobacillus actinomycetemcomitans and Escherichia coli O52 are involved in activation of fucose for incorporation into capsular polysaccharide O-antigens.
- The enzyme from the Gram-positive bacterium Anoxybacillus tepidamans (Geobacillus tepidamans) is involved in activation of fucose for incorporation into the organism's S-layer.
- The enzyme from E. coli O52 has a higher catalytic efficiency with NADH than with NADPH.
Pathways recorded on its proteins:
- Bacterial outer membrane biogenesis; LPS O-antigen biosynthesis (1)

Swiss-Prot proteins (1 in 1 organisms):
- Escherichia coli: fcf1 (Q6E7F2)
